5-methylphenazine-1-carboxylic acid betaine (cpd17053) in ModelSEED biochemistry

formula C14H11N2O2, charge 0

Formed in:
- S-Adenosyl-L-methionine + H+ + phenazine-1-carboxylic acid <=> S-Adenosyl-homocysteine + 5-methylphenazine-1-carboxylic acid betaine (rxn13798)
Consumed in:
- NADH + O2 + 5-methylphenazine-1-carboxylic acid betaine <=> H2O + NAD + CO2 + Pyocyanine (rxn13896)